DTMP biosynthesis via salvage pathway in Salmonella dublin (strain CT_02021853)

Class: Pyrimidine metabolism

Sub-pathway: dTMP from thymine
Step 1 of 2: Thymidine phosphorylase, gene deoA (SeD_A4983), UniProt B5FTC6, EC 2.4.2.4
  thymidine + phosphate = 2-deoxy-alpha-D-ribose 1-phosphate + thymine [RHEA:16037]
  Function: The enzymes which catalyze the reversible phosphorolysis of pyrimidine nucleosides are involved in the degradation of these compounds and in their utilization as carbon and energy sources, or in the rescue of pyrimidine bases for nucleotide synthesis.
  Evidence for the pathway: by sequence model
